Tubb5: innate immunity interactions
Curated in InnateDB. Organism: Mus musculus.

- Eed physically associates with Tubb5 (physical association). coimmunoprecipitation, stem cell, embryo, PMID 24457600